NFXL1: innate immunity interactions
Curated in InnateDB. Organism: Homo sapiens.

Complex of 11 interactors (physical association). anti tag coimmunoprecipitation, epithelial cell, embryonic kidney cell line, PMID 21903422
RNF2 interacts with NFXL1 (physical association). anti bait coimmunoprecipitation, epithelial cell, prostate gland, PMID 24457600; affinity chromatography technology, PMID 24457600